DHX33 alternative start isoforms
Organism: Mus musculus
Type: Gene Ontology causal activity model
Gene products: Dhx33

Other statements:
- Dhx33 (active in nucleolus) [experimental: PMID 29864424]
- Dhx33 (active in nucleus) [experimental: PMID 29864424]
- PR:000050061 (active in nucleolus) [experimental: PMID 29864424]
- PR:000050061 (active in nucleus) [experimental: PMID 29864424]